MNXR193889: reaction in the MetaNetX namespace

Reaction: sulfanylarsonate (MNXM1132891) + H2O (WATER) = arsenate (MNXM1137656) + hydrogen sulfide (MNXM1366460) + H(+) (MNXM1)
Mass and charge balanced.
Compounds:
- sulfanylarsonate (MNXM1132891; metacycM:CPD-24395), HAsO3S, charge -2, SMILES [H]S[As](=O)([O-])[O-]
- H2O (WATER; mnx:WATER), H2O, charge 0, SMILES [H]O[H]
- arsenate (MNXM1137656; chebi:48597), HAsO4, charge -2, SMILES [H]O[As](=O)([O-])[O-]
- hydrogen sulfide (MNXM1366460; chebi:29919), HS, charge -1, SMILES [H][S-]
- H(+) (MNXM1; mnx:PROTON), H, charge 1, SMILES [H+]

The same reaction in each source database:
- MetaCyc RXN-22407: sulfanylarsonate + H2O => arsenate + hydrogen sulfide
